Cardiac muscle cell proliferation enabled by hdac1 Drer
GO-CAM causal activity model. Organism: Danio rerio.

Activities:
1. activity of hdac1 [mutant phenotype: PMID 37149988]
   is causally upstream of or within cardiac muscle cell proliferation [mutant phenotype: PMID 37149988]

2. activity of hdac1 [mutant phenotype: PMID 37149988]
   is causally upstream of or within DNA damage response [mutant phenotype: PMID 37149988]
Other statements:
- DNA damage response
- cardiac muscle cell proliferation
- hdac1
- molecular_function

Gene products: hdac1